1-acyl-2-palmitoyl-glycerolipids (cpd36401) in ModelSEED biochemistry

formula C20H36O5R2, charge 0; SMILES *OC[C@@H](COC(*)=O)OC(=O)CCCCCCCCCCCCCCC

Synonyms: a 1-acyl-2-hexadecanoyl-glycerolipid; a 1-acyl-2-palmitoyl-[glycerolipid]

MetaCyc 1-acyl-2-palmitoyl-glycerolipids; ChEBI 86999

Consumed in:
- O2 + 2 H+ + 2 Reduced-ferredoxins + 1-acyl-2-palmitoyl-glycerolipids <=> 2 H2O + 2 Oxidized-ferredoxins + 1-acyl-2-palmitoleoyl-glycerolipids (rxn40932, EC 1.14.19.27)
- O2 + 2 H+ + 1-acyl-2-palmitoyl-glycerolipids + 2 reduced [2Fe-2S]-[ferredoxin] <=> 2 H2O + a 1-acyl-2-[(7Z)-hexadecenoyl]-glycerolipid + 2 oxidized [2Fe-2S]-[ferredoxin] (rxn52341)
- O2 + 2 H+ + 1-acyl-2-palmitoyl-glycerolipids + 2 reduced [2Fe-2S]-[ferredoxin] <=> 2 H2O + a 1-acyl-2-[(3E)-hexadec-3-enoyl]-glycerolipid + 2 oxidized [2Fe-2S]-[ferredoxin] (rxn52342)
- O2 + 2 H+ + 1-acyl-2-palmitoyl-glycerolipids + 2 reduced [2Fe-2S]-[ferredoxin] <=> 2 H2O + 1-acyl-2-palmitoleoyl-glycerolipids + 2 oxidized [2Fe-2S]-[ferredoxin] (rxn52343)